MNXR96437: Calcium (Ca+2) transport out via proton antiport (periplasm)

Reaction: PMF [side 1] + Ca(2+) [side 2] = PMF [side 2] + Ca(2+) [side 1]
Mass and charge balanced. Transport between compartments.
EC numbers: 2.A.19.-.-

The same reaction in each source database:
- BiGG CA2t3pp (Calcium (Ca+2) transport out via proton antiport (periplasm)): H+ [cytosol] + Calcium [periplasm] = Calcium [cytosol] + H+ [periplasm]
- BiGG CAt4 (Calcium transport inout via proton antiporter): H+ [cytosol] + Calcium [extracellular] = Calcium [cytosol] + H+ [extracellular]
- BiGG CAt8 (Calciumtransportin/outvia proton antiporter(mitochondrial)): Calcium [cytosol] + H+ [mitochondrion] = H+ [cytosol] + Calcium [mitochondrion]
- Rhea 71799: Ca(2+)(in) + H(+)(out) = Ca(2+)(out) + H(+)(in)
- ModelSEED rxn05514 (calcium transport in/out via proton antiporter; CAt4; calcium (Ca+2) transport out via proton antiport): Ca2+ [inside] + H+ [outside] = Ca2+ [outside] + H+ [inside]
- ModelSEED rxn08185 (calcium (Ca+2) transport out via proton antiport (periplasm); CA2t3pp; calcium (Ca+2) transport out via proton antiport; calcium transport in/out via proton antiporter): Ca2+ [inside] + H+ [outside] = Ca2+ [outside] + H+ [inside]
- ModelSEED rxn29257 (TRANS-RXNBWI-115525.ce.maizeexp.CA+2_CA+2; calcium (Ca+2) transport out via proton antiport; calcium transport in/out via proton antiporter): Ca2+ [outside] + H+ [inside] = Ca2+ [inside] + H+ [outside]
- VMH CAt4i: h [cytosol] + calcium(2+) [extracellular] => h [extracellular] + calcium(2+) [cytosol]
- VMH CAt4ipp: h [cytosol] + calcium(2+) [periplasm] => h [periplasm] + calcium(2+) [cytosol]
